superpathway of L-cysteine biosynthesis (mammalian)

Source: MetaCyc pathway diagram

Processes:
1. SAH + H2O <=> adenosine + L-homocysteine
   catalysed by: S-adenosylhomocysteine hydrolase (inhibited by L-homocysteine); S-adenosylhomocysteine hydrolase (inhibited by inosine, adenosine, N-ethylmaleimide, L-homocysteine, p-hydroxymercuribenzoate)
2. L-homocysteine + ser <=> L-cystathionine + H2O
   catalysed by: cystathionine β-synthase (needs or is activated by PLP, heme c, SAM); CysK; cystathionine β-synthase (needs or is activated by hydroxylamine, PLP); Cys4
3. L-cystathionine => (2Z)-2-aminobut-2-enoate + H+ + cys
   catalysed by: cystathionine γ-lyase (needs or is activated by PLP) (inhibited by N-ethylmaleimide, trifluoroalanine, N-propargylglycine, Hg2+, Cu2+, Cd2+, 2-iodosobenzoate, p-chloromercuribenzoate)
4. (2Z)-2-aminobut-2-enoate => 2-iminobutanoate
5. H2O + 2-iminobutanoate + H+ => 2-oxobutanoate + ammonium
   catalysed by: RidA
6. ATP + H2O + met => SAM + diphosphate + phosphate
   catalysed by: methionine adenosyltransferase (inhibited by SAM, diphosphate); MetK (needs or is activated by Mg2+, K+) (inhibited by UO2+, phosphate, triphosphate, 3-(sulfanylcarbamoyl)-L-alanine, L-norleucine, SAM, adenylyl-imidodiphosphate, diimidotriphosphate, diphosphate); Sam1 (needs or is activated by Mg2+, K+, SAM) (inhibited by diphosphate, cycloleucine, triphosphate, SAM, GTP, (2S,4Z)-2-aminohex-4-enoate, trifluoromethionine, (2S)-2-aminohex-4-ynoate); Sam2; MetK (needs or is activated by K+, Mg2+); methionine adenosyltransferase [cytoplasm] (needs or is activated by Co2+ [cytoplasm], Mg2+ [cytoplasm], Mn2+ [cytoplasm], ammonium [cytoplasm], K+ [cytoplasm]) (inhibited by cycloleucine [cytoplasm], GTP [cytoplasm], phosphate [cytoplasm], diphosphate [cytoplasm], CTP [cytoplasm], L-ethionine [cytoplasm], triphosphate [cytoplasm], SAM [cytoplasm], ADP [cytoplasm]); MetK; SAMS2; Sam-1
7. a demethylated methyl donor + SAM => H+ + SAH + a methylated methyl donor

Identifier: PWY-6292
